Benzoate degradation in Lactococcus lactis
Subsystem of Koduru2022 - Lactococcus lactis subsp. cremoris MG1363 (BioModels MODEL2210190011), a genome-scale metabolic model of Lactococcus lactis. It holds 3 reactions and 3 genes.

reaction | equation | compartment | EC | gene rule | PMID
gamma- carboxymuconolactone decarboxylase | 2-Carboxy-2,5-dihydro-5-oxofuran-2-acetate → 5 Oxo 4 5 dihydrofuran 2 acetate + CO2 + H | cytosol | 4.1.1.44 | COBRAProtein136 [LLMG_RS04935] | -
3-carboxy-cis,cis-muconate cycloisomerase | 3-Carboxy-cis,cis-muconate + H ⇌ 4-Carboxymuconolactone | cytosol | 5.5.1.2 | COBRAProtein47 [LLMG_RS04040] | -
4-carboxymuconolactone decarboxylase | 4-Carboxymuconolactone + H → 5 Oxo 4 5 dihydrofuran 2 acetate + CO2 | cytosol | 4.1.1.44 | COBRAProtein137 [LLMG_RS11185] or COBRAProtein136 [LLMG_RS04935] | -

Genes: COBRAProtein137, COBRAProtein136, COBRAProtein47